Pathway figure: Dendritic cell metabolism
Paper: Dendritic cell metabolism. Edward J. Pearce, et al. Nat Rev Immunol. ;15(1):18-29. PMC4495583, F2
Possible Homo sapiens genes, matched automatically to the figure's text: TBK1, HK2, XBP1

Caption: In resting dendritic cells (DCs), fatty acid oxidation is engaged and the endoplasmic reticulum (ER) is relatively constrained. Following exposure to agonists of pattern recognition receptors (PRRs), signalling pathways are activated that lead to the expression of a broad array of nuclear factor-κB (NF-κB)- and interferon-regulatory factor (IRF)-responsive genes. This may lead to ER stress and the activation of the unfolded protein response (UPR) as the cells attempt to accommodate the production of a large set of proteins destined for secretion. A downstream effector of the UPR is X-box-binding protein 1 (XBP1), which transcriptionally activates the genes encoding enzymes for fatty acid synthesis; the UPR seems to be constitutively active in DCs. For Toll-like receptors (TLRs), and potentially other PRRs, this is coupled with activation of AKT, TANK-binding kinase 1 (TBK1), inhibitor of NF-κB kinase subunit-ε (IKKε) and hexokinase 2 (HK2), which promotes increased flux through the glycolysis pathway with resultant increases in citrate export for fatty acid synthesis. This is supported by the coincident increase in activity of the pentose phosphate pathway (PPP), which facilitates the production of NADPH, a crucial cofactor for fatty acid synthesis. Synthesis of new fatty acids allows expansion of the ER, which is likely to relieve ER stress and lead to the production and secretion of effector molecules that are central to DC activation. Thick arrow indicates that fatty acid oxidation is the primary metabolic signature of resting DCs. TCA, tricarboxylic acid.
